Pathway: UMP biosynthesis via de novo pathway
Organism: Coxiella burnetii (strain RSA 493 / Nine Mile phase I)

Class: Pyrimidine metabolism

Sub-pathway: (S)-dihydroorotate from bicarbonate
Step 2 of 3: Aspartate carbamoyltransferase catalytic subunit, gene pyrB (CBU_2095), UniProt Q83A16, EC 2.1.3.2
  carbamoyl phosphate + L-aspartate = N-carbamoyl-L-aspartate + phosphate + H(+) [RHEA:20013]
  Evidence for the pathway: by sequence model

Sub-pathway: orotate from (S)-dihydroorotate (quinone route)
Step 1 of 1: Dihydroorotate dehydrogenase (quinone), gene pyrD (CBU_0971), UniProt Q83CY0, EC 1.3.5.2
  (S)-dihydroorotate + a quinone = orotate + a quinol [RHEA:30187]
  Cofactors: FMN
  Location: Cell membrane; Peripheral membrane protein
  Function: Catalyzes the conversion of dihydroorotate to orotate with quinone as electron acceptor.
  Evidence for the pathway: by sequence model

Sub-pathway: UMP from orotate
Step 1 of 2: Orotate phosphoribosyltransferase, gene pyrE (CBU_0296), UniProt Q45918, EC 2.4.2.10
  orotidine 5'-phosphate + diphosphate = orotate + 5-phospho-alpha-D-ribose 1-diphosphate [RHEA:10380]
  Cofactors: Mg(2+)
  Function: Catalyzes the transfer of a ribosyl phosphate group from 5-phosphoribose 1-diphosphate to orotate, leading to the formation of orotidine monophosphate (OMP).
  Evidence for the pathway: by sequence model
Step 2 of 2: Orotidine 5'-phosphate decarboxylase, gene pyrF (CBU_0531), UniProt Q83E06, EC 4.1.1.23
  orotidine 5'-phosphate + H(+) = UMP + CO2 [RHEA:11596]
  Function: Catalyzes the decarboxylation of orotidine 5'-monophosphate (OMP) to uridine 5'-monophosphate (UMP).
  Evidence for the pathway: by sequence model
